Target: MGAT3
Organism: Homo sapiens
Identifier: Q09327
Protein name: Beta-1,4-mannosyl-glycoprotein 4-beta-N-acetylglucosaminyltransferase

Regulation collected from pathway and interaction resources:
Signalling regulators without a cited paper, each activates MGAT3: CDH1, CTNNA1, CTNNB1, CTNND1 [Wang]
hsa-miR-199a-5p targets the mRNA of MGAT3 [miRTarBase; PMID 38521909]

Intercellular roles and location: intracellular, transmembrane